One lipid class (a kind of alpha-N-acetyl-9-O-acetylneuraminosyl-(2->3)-beta-D-galactosyl-(1->3)-N-acetyl-beta-D-galactosaminyl-(1->4)-[N-acetyl-alpha-neuraminosyl-(2->3)]-beta-D-galactosyl-(1->4)-beta-D-glucosyl-(11')-ceramide(2-)), from SwissLipids.
SMILES: [C@@]1(O[C@H]2[C@H]([C@H](O[C@H]([C@@H]2O)O[C@@H]3[C@H](O[C@@H](OC[C@@H]([C@@H](/C=C/CCCCCCCCCCCCC)O)NC(=O)*)[C@@H]([C@H]3O)O)CO)CO)O[C@H]4[C@@H]([C@H]([C@@H](O)[C@H](O4)CO)O[C@@H]5O[C@@H]([C@@H]([C@@H]([C@H]5O)O[C@]6(O[C@]([C@@H]([C@H](C6)O)NC(C)=O)([C@@H]([C@@H](COC(C)=O)O)O)[H])C([O-])=O)O)CO)NC(C)=O)(O[C@]([C@H](NC(=O)C)[C@H](C1)O)([C@@H]([C@H](O)CO)O)[H])C([O-])=O

Together, these records describe Ganglioside Ac-O-9-GD1a(d18:1(4E)).